Pathway figure: Role of AMP-activated Protein Kinase A1 in 17Alpha-Ethinylestradiol-induced Cholestasis in Rats
Paper: Role of AMP-activated Protein Kinase α1 in 17α-Ethinylestradiol-induced Cholestasis in Rats. Xiaojiaoyang Li, et al. Arch Toxicol. ;91(1):481-494. PMC5069111, F8

Caption: Possible mechanisms underlying AMPKα1 activation via cAMP-ERK1/2-LKB1 signaling pathway in EE-induc ed cholestasis.
